Regulated entity: NMUR2
Type: protein
Organism: Homo sapiens
Identifier: Q9GZQ4
Protein name: Neuromedin-U receptor 2

Curated causal relations that act on it:
1. NMS (Neuromedin-S) up-regulates NMUR2 by binding.
  Evidence (PMID 15635449; Homo sapiens, brain): Here we identify a novel neuropeptide of 36 amino-acid residues in rat brain as an endogenous ligand for the orphan g protein-coupled receptor fm-4/tgr-1, which was identified to date as the neuromedin u (nmu) receptor, and designate this peptide 'neuromedin s (nms)' because it is specifically expressed in the suprachiasmatic nuclei (scn) of the hypothalamus.
2. VXJPSOQJNUZHDN-YJFQKBDPSA-N (small molecule) up-regulates the activity of NMUR2 by chemical activation.
  Evidence (PMID 31160049; Homo sapiens, HEK-293A cell; Ligand-GPCR dataset): Here we systematically quantified ligand-induced interactions between 148 GPCRs and all 11 unique G alpha subunit C-termini. For each receptor, we probed chimeric G alpha subunit activation via a transforming growth factor-alpha (TGF alpha) shedding response in HEK293 cells lacking endogenous Gq/11- and G12/13- signaling.   We defined positive coupling if any member of the subfamily scored LogRAi ≥ -1 and negative coupling if all of the members scored LogRAi < -1 (Figure 3A-B). ROC analysis gives AUC = 0.78 (Figure S4A) when considering high-confidence known coupling data and suggested a threshold of LogRAi ≥ -1.0 for defining true couplings.   The score associated to this interaction has a LogRAi ≥ -1.0.